ZFP36 (zinc finger protein 36, C3H type, homolog (mouse))
Signalling relations curated in SPIKE. Organism: Homo sapiens.

- Upstream: MAPK14 activates (+) ZFP36 by phosphorylation [Ronkina 2010, PMID 20599781]
- Upstream: MAPKAPK2 activates (+) ZFP36 by phosphorylation [Ronkina 2010, PMID 20599781]
- Upstream: MAPKAPK2 inhibits (-) ZFP36 by phosphorylation. Inhibits its role in the inhibition of TNF by the physical interaction with the TNF mRNA [Ronkina 2010, PMID 20599781]
- Upstream: MYC inhibits (-) ZFP36 by transcription regulation. MYC putative target genes [Zeller 2006, PMID 17093053]
- Downstream: ZFP36 inhibits (-) TNF by mrna stability [Ronkina 2010, PMID 20599781]
- Interacts with: UPF2 (Y2H) [PMID 15231747]; DCP2 (Y2H) [PMID 17145710]; CCDC85B (Y2H) [PMID 16189514]; SFN (IP) [PMID 16189514]; EXOSC8 (Y2H) [PMID 15231747, 17145710]; YWHAG (IP) [PMID 16189514]; EDC4 (Y2H) [PMID 17145710]; EDC3 (Y2H) [PMID 16364915, 17145710]; DCP1A (Y2H) [PMID 16364915, 17145710]; YWHAB (IP) [PMID 16189514]